Organism: Methylibium petroleiphilum (strain ATCC BAA-1232 / LMG 22953 / PM1)

Sub-pathway: L-seryl-tRNA(Sec) from L-serine and tRNA(Sec)
Step 1 of 1: Serine--tRNA ligase, gene serS (Mpe_A2692), UniProt A2SJA7, EC 6.1.1.11
  tRNA(Ser) + L-serine + ATP = L-seryl-tRNA(Ser) + AMP + diphosphate + H(+) [RHEA:12292]
  tRNA(Sec) + L-serine + ATP = L-seryl-tRNA(Sec) + AMP + diphosphate + H(+) [RHEA:42580]
  Location: Cytoplasm
  Function: Catalyzes the attachment of serine to tRNA(Ser). Is also able to aminoacylate tRNA(Sec) with serine, to form the misacylated tRNA L-seryl-tRNA(Sec), which will be further converted into selenocysteinyl-tRNA(Sec).
  Evidence for the pathway: by sequence model

Pathway: selenocysteinyl-tRNA(Sec) biosynthesis (aminoacyl-trna biosynthesis) in Methylibium petroleiphilum (strain ATCC BAA-1232 / LMG 22953 / PM1).
